Enzyme: (S)-dichlorprop dioxygenase (2-oxoglutarate)
EC 1.14.11.43
Class: Oxidoreductases > Acting on paired donors, with incorporation or reduction of molecular oxygen > With 2-oxoglutarate as one donor, and incorporation of one atom of oxygen into each donor
Systematic name: (S)-2-(4-chloro-2-methylphenoxy)propanoate,2-oxoglutarate:oxygen oxidoreductase (pyruvate-forming)
Also called: SdpA; alpha-ketoglutarate-dependent (S)-dichlorprop dioxygenase; (S)-phenoxypropionate/alpha-ketoglutarate-dioxygenase; 2-oxoglutarate-dependent (S)-dichlorprop dioxygenase; (S)-mecoprop dioxygenase; 2-oxoglutarate-dependent (S)-mecoprop dioxygenase

Reaction:
* (1) (S)-2-(4-chloro-2-methylphenoxy)propanoate + 2-oxoglutarate + O2 = 4-chloro-2-methylphenol + pyruvate + succinate + CO2
* (2) (S)-(2,4-dichlorophenoxy)propanoate + 2-oxoglutarate + O2 = 2,4-dichlorophenol + pyruvate + succinate + CO2

Reactions in KEGG:
* (S)-2-(4-Chloro-2-methylphenoxy)propanoate + 2-Oxoglutarate + Oxygen <=> 4-Chloro-2-methylphenol + Pyruvate + Succinate + CO2 (R10527)
* (S)-(2,4-Dichlorophenoxy)propanoate + 2-Oxoglutarate + Oxygen <=> 2,4-Dichlorophenol + Pyruvate + Succinate + CO2 (R10487)

Substrates:
* (S)-2-(4-chloro-2-methylphenoxy)propanoate; 2-oxoglutarate; O2; (S)-(2,4-dichlorophenoxy)propanoate

Products:
* 4-chloro-2-methylphenol; pyruvate; succinate; CO2; 2,4-dichlorophenol

Comment:
* Fe2+-dependent enzyme. The enzymes from the Gram-negative bacteria Delftia acidovorans MC1 and Sphingomonas herbicidovorans MH are involved in the degradation of the (S)-enantiomer of the phenoxyalkanoic acid herbicides mecoprop and dichlorprop [1,2].

Orthologs:
* (S)-dichlorprop dioxygenase (2-oxoglutarate) (sdpA, K21728)

History:
* EC 1.14.11.43 created 2013

References:
* Westendorf A et al. The two enantiospecific dichlorprop/alpha-ketoglutarate-dioxygenases from Delftia acidovorans MC1--protein and sequence data of RdpA and SdpA. Microbiol Res 157:317-22 (2002) PMID:12501996
* Muller TA et al. Purification and characterization of two enantioselective alpha-ketoglutarate-dependent dioxygenases, RdpA and SdpA, from Sphingomonas herbicidovorans MH. Appl Environ Microbiol 72:4853-61 (2006) PMID:16820480
* Muller TA et al. Structural basis for the enantiospecificities of R- and S-specific phenoxypropionate/alpha-ketoglutarate dioxygenases. Protein Sci 15:1356-68 (2006) PMID:16731970
